Possible Homo sapiens genes, matched automatically to the figure's text: ALKAL1, PTCH1, SHH, SMO, SUFU, GLI1, LIMK1, ROCK1, MMP3, HIP1, MMP9
Possible Mus musculus genes, matched automatically to the figure's text: Alkal1, Ptch1, Shh, Smo, Sufu, Gli1, Limk1, Rock1, Mmp3, Hip1, Mmp9

Caption: Hypothetical model illustrating that ALKAL1 plays an important role in colorectal cancer migration and invasion via activating SHH signaling pathway.
Paper: ALKAL1 gene silencing prevents colorectal cancer progression via suppressing Sonic Hedgehog (SHH) signaling pathway. Shasha Chen, et al. J Cancer. 2021;12(1):150-162. PMC7738833, F8
Pathway figure: Hypothetical model illustrating that ALKAL1 plays an important role in colorectal cancer migration and invasion via activating SHH signaling pathway
